# microRNA 147
KEGG ortholog K17146
Symbol: MIR147

Functional classification:
- KEGG Orthology (KO) > Brite Hierarchies > Protein families: signaling and cellular processes > Exosome
- KEGG Orthology (KO) > Brite Hierarchies > RNA family > Non-coding RNAs
- Exosome > Exosomal RNA > Exosomal RNA of ovarian cancer cells
- Non-coding RNAs > Small non-coding RNA > Micro RNA

Genes in model organisms:
- Homo sapiens (human): MIR147B, MIR147A
- Mus musculus (house mouse): Mir147
- Rattus norvegicus (rat): Mir147

References:
- Liu G et al. miR-147, a microRNA that is induced upon Toll-like receptor stimulation, regulates murine macrophage inflammatory responses. Proc Natl Acad Sci U S A 106:15819-24 (2009) doi:10.1073/pnas.0901216106
